Organism: Mus musculus
Source: miRTarBase
Content: experimentally tested microRNA to target interactions; genes are those of the organism named

Repressed targets with strong evidence (1):
- Rb1 (RB transcriptional corepressor 1): Luciferase reporter assay, Western blot (site AUAUAGGUGAUGUUUGCUCUUGU); PMID 20713524

Weak evidence from HITS-CLIP, PMID 21258322 (9):
- Ado (2-aminoethanethiol dioxygenase)
- Glyctk (glycerate kinase)
- H2-Q4 (histocompatibility 2, Q region locus 4)
- Iws1 (IWS1, SUPT6 interacting protein)
- Nat8f3 (N-acetyltransferase 8 (GCN5-related) family member 3)
- Prpf4 (pre-mRNA processing factor 4)
- Ran (RAN, member RAS oncogene family)
- Rhag (Rh associated glycoprotein)
- Tcaim (T cell activation inhibitor, mitochondrial)

Weak evidence from HITS-CLIP, PMID 23142080 (3):
Cr2, Prkaa2, Tcf4

Weak evidence from HITS-CLIP, PMID 23597149 (1):
Samhd1

Weak evidence from HITS-CLIP, PMID 25083871 (1):
Tigar

microRNA: mmu-miR-335-5p
